ARHGEF1 (Homo sapiens): relations recorded in Comparative Toxicogenomics Database
Pathway Commons computed the links between genes from records about chemicals. Many just mean that two genes share a chemical or a treatment in the cited papers.

ARHGEF1 has its expression controlled by INS [PMID 28628672].
ARHGEF1 is affected by 2,2',4,4'-Tetrabromodiphenyl ether [PMID 31675489]; 2,4-dibromophenyl 2,4,6-tribromophenyl ether [PMID 31675489]; 3,3',5,5'-tetrabromobisphenol A [PMID 31675489]; 3-isobutyl-1-methyl-7H-xanthine [PMID 28628672]; 4,4'-sulfonyldiphenol [PMID 31601247]; N(alpha)-methyl-L-tryptophan [PMID 31054353]; acrylamide [PMID 32763439]; all-trans-retinoic acid [PMID 20530235, 33167477]; benzo[a]pyrene [PMID 27901495]; bisphenol A [PMID 31601247]; bisphenol F [PMID 28628672]; caffeine [PMID 35688186]; cobalt dichloride [PMID 19320972]; dexamethasone [PMID 28628672]; disodium selenite [PMID 18175754]; doxorubicin [PMID 16404146, 29803840]; fulvestrant [PMID 31601247]; gold molecular entity [PMID 34973136]; indometacin [PMID 28628672]; isoflavones [PMID 16365062]; ivermectin [PMID 32959892]; nickel atom [PMID 24768652, 25583101]; ozone [PMID 35430440]; valproic acid [PMID 29154799].